Curated chemical-gene interactions, Comparative Toxicogenomics Database
Organism: Mus musculus

Effects on cell and tissue processes:
- [Methamphetamine results in decreased regulation of bile acid metabolic process] which results in decreased abundance of the compound, in Cecum (PMID 35688268)
- obeticholic acid inhibits the reaction [[Methamphetamine results in decreased regulation of bile acid metabolic process] which results in decreased abundance of the compound], in Cecum (PMID 35688268)
- [obeticholic acid results in decreased regulation of bile acid metabolic process] which results in increased abundance of the compound, in Cecum (PMID 35688268)
- [Arsenic affects steroid metabolic process] which results in increased abundance of the compound, in Serum (PMID 37888683)
- GW 4064 affects the reaction [[Arsenic affects steroid metabolic process] which results in increased abundance of the compound], in Serum (PMID 37888683)

Compound: 3-oxocholan-24-oic acid (MeSH C046230)
